mephedrone
Mus musculus, Comparative Toxicogenomics Database, MeSH C548233

Mephedrone results in decreased expression of protein:
- Slc6a3, Slc6a4, Th, Tph2 (PMID 26747301)

Mephedrone results in increased expression of protein:
- Cat, Gpx1 (PMID 26747301)

Interactions in context:
- Ethanol promotes the reaction [mephedrone results in decreased expression of SLC6A3 protein] (PMID 26747301)
- Ethanol promotes the reaction [mephedrone results in decreased expression of SLC6A4 protein] (PMID 26747301)
- Ethanol promotes the reaction [mephedrone results in decreased expression of TH protein] (PMID 26747301)
- Ethanol promotes the reaction [mephedrone results in decreased expression of TPH2 protein] (PMID 26747301)

Effects on cell and tissue processes:
- Ethanol promotes the reaction [mephedrone results in increased lipid oxidation], in Frontal Lobe (PMID 26747301)
- Ethanol promotes the reaction [mephedrone results in increased lipid oxidation], in Hippocampus (PMID 26747301)
- Ethanol promotes the reaction [[mephedrone results in increased lipid oxidation] which results in increased abundance of Malondialdehyde], in Frontal Lobe (PMID 26747301)
- Ethanol promotes the reaction [[mephedrone results in increased lipid oxidation] which results in increased abundance of Malondialdehyde], in Hippocampus (PMID 26747301)
- mephedrone results in increased lipid oxidation, in Frontal Lobe (PMID 26747301)
- mephedrone results in increased lipid oxidation, in Hippocampus (PMID 26747301)
- [mephedrone results in increased lipid oxidation] which results in increased abundance of Malondialdehyde, in Frontal Lobe (PMID 26747301)
- [mephedrone results in increased lipid oxidation] which results in increased abundance of Malondialdehyde, in Hippocampus (PMID 26747301)
- Ethanol promotes the reaction [mephedrone results in decreased positive regulation of neurogenesis], in Dentate Gyrus (PMID 26747301)
- mephedrone results in decreased positive regulation of neurogenesis, in Dentate Gyrus (PMID 26747301)
